A drug

[Properties]
Formula: C27H29N5O6S
Exact mass: 551.1839
Mol weight: 551.62

[Efficacy]
Antihypertensive, Endothelin receptor antagonist

[Targets]
EDNR

[Pathways of the targets]
Neuroactive ligand-receptor interaction (hsa04080)
Vascular smooth muscle contraction (hsa04270)

[Metabolism]
Enzyme: CYP2C9, CYP3A4

[Interactions]
CYP induction: CYP2C9, CYP3A4

[Class]
Cardiovascular agent
DG01502  Endothelin receptor antagonist
Metabolizing enzyme substrate
DG01642  CYP2C9 substrate
DG01633  CYP3A/CYP3A4 substrate
DG02913  CYP3A4 substrate
Metabolizing enzyme inducer
DG02886  CYP2C9 inducer
DG02853  CYP3A/CYP3A4 inducer
DG01635  CYP3A4 inducer

Name of this drug: Bosentan (INN)
KEGG drug D07538

[Classification]
Anatomical Therapeutic Chemical (ATC) classification > C CARDIOVASCULAR SYSTEM > C02 ANTIHYPERTENSIVES > C02K OTHER ANTIHYPERTENSIVES > C02KX Antihypertensives for pulmonary arterial hypertension > C02KX01 Bosentan
Drug groups > Cardiovascular agent > DG01502  Endothelin receptor antagonist > DG00266  Bosentan
Drug groups > Metabolizing enzyme substrate > DG01642  CYP2C9 substrate > DG00266  Bosentan
Drug groups > Metabolizing enzyme substrate > DG01633  CYP3A/CYP3A4 substrate > DG02913  CYP3A4 substrate > DG00266  Bosentan
Drug groups > Metabolizing enzyme inducer > DG02886  CYP2C9 inducer > DG00266  Bosentan
Drug groups > Metabolizing enzyme inducer > DG02853  CYP3A/CYP3A4 inducer > DG01635  CYP3A4 inducer > DG00266  Bosentan
Target-based classification of drugs > G Protein-coupled receptors > Rhodopsin family > Endothelin > EDNR
Drug metabolizing enzymes and transporters [br08309.html] > Drug metabolizing enzymes

[Comment]
ATC code: C02KX01
Chemical structure group: DG00266
Product (DG00266): D01227<JP/US>

[Cross-references]
CAS: 147536-97-8
PubChem: 51091861
PDB-CCD: K86[PDBj]
LigandBox: D07538
NIKKAJI: J594.472D
